Left side:
- 7-amido-7-carbaguanine [ADG]: CHEBI:190446; formula C7H7N5O2, charge 0; SMILES NC(=O)c1c[nH]c2nc(N)[nH]c(=O)c12
- ATP [ATP(4−)]: CHEBI:30616; formula C10H12N5O13P3, charge -4; SMILES Nc1ncnc2c1ncn2[C@@H]1O[C@H](COP(=O)([O-])OP(=O)([O-])OP(=O)([O-])[O-])[C@@H](O)[C@H]1O
Right side:
- 7-iminomethyladenylyl-7-carbaguanine [7-iminomethyladenylyl-7-carbaguanine(1−)]: CHEBI:234257; formula C17H18N10O8P, charge -1; SMILES N=C(OP(=O)([O-])OC[C@H]1O[C@@H](n2cnc3c(N)ncnc32)[C@H](O)[C@@H]1O)c1c[nH]c2nc(N)[nH]c(=O)c12
- diphosphate [diphosphate(3−)]: CHEBI:33019; formula HO7P2, charge -3; SMILES O=P([O-])([O-])OP(=O)([O-])O
Reaction SMILES (left to right): NC(=O)C1=CNC2=C1C(=O)NC(N)=N2.NC1=NC=NC2=C1N=CN2[C@@H]1O[C@H](COP(=O)([O-])OP(=O)([O-])OP(=O)([O-])[O-])[C@@H](O)[C@H]1O>>N=C(OP(=O)([O-])OC[C@H]1O[C@@H](N2/C=N\C3=C2N=CN=C3N)[C@H](O)[C@@H]1O)C1=CNC2=C1C(=O)N/C(N)=N\2.O=P([O-])([O-])OP(=O)([O-])O
Status: approved, chemically balanced.

- Escherichia coli O1:K1 / APEC: queC, 7-cyano-7-deazaguanine synthase (A1A8B3; physiological direction left-to-right; by sequence model)
- Escherichia coli O45:K1 (strain S88 / ExPEC): queC, 7-cyano-7-deazaguanine synthase (B7MDA3; physiological direction left-to-right; by sequence model)
- Escherichia coli O6:H1 (strain CFT073 / ATCC 700928 / UPEC): queC, 7-cyano-7-deazaguanine synthase (Q8FKA4; physiological direction left-to-right; by sequence model)
- Escherichia coli O6:K15:H31 (strain 536 / UPEC): queC, 7-cyano-7-deazaguanine synthase (Q0TKJ7; physiological direction left-to-right; by sequence model)
- Escherichia coli O7:K1 (strain IAI39 / ExPEC): queC, 7-cyano-7-deazaguanine synthase (B7NJ50; physiological direction left-to-right; by sequence model)
- Escherichia coli O8 (strain IAI1): queC, 7-cyano-7-deazaguanine synthase (B7M3T7; physiological direction left-to-right; by sequence model)
- Escherichia coli O81 (strain ED1a): queC, 7-cyano-7-deazaguanine synthase (B7MQG0; physiological direction left-to-right; by sequence model)
- Escherichia coli O9:H4 (strain HS): queC, 7-cyano-7-deazaguanine synthase (A7ZXA2; physiological direction left-to-right; by sequence model)
- Escherichia fergusonii (strain ATCC 35469 / DSM 13698 / CCUG 18766 / IAM 14443 / JCM 21226 / LMG 7866 / NBRC 102419 / NCTC 12128 / CDC 0568-73): queC, 7-cyano-7-deazaguanine synthase (B7LMD5; physiological direction left-to-right; by sequence model)
- Exiguobacterium artemiae (strain DSM 17290 / CCUG 55495 / CIP 109462 / JCM 13490 / 255-15) (Exiguobacterium sibiricum): queC, 7-cyano-7-deazaguanine synthase (B1YFM6; physiological direction left-to-right; by sequence model)
- Exiguobacterium sp. (strain ATCC BAA-1283 / AT1b): queC, 7-cyano-7-deazaguanine synthase (C4L0V4; physiological direction left-to-right; by sequence model)
- Frankia casuarinae (strain DSM 45818 / CECT 9043 / HFP020203 / CcI3): queC, 7-cyano-7-deazaguanine synthase (Q2J7K8; physiological direction left-to-right; by sequence model)
- Geobacillus kaustophilus (strain HTA426): queC, 7-cyano-7-deazaguanine synthase (Q5L1C0; physiological direction left-to-right; by sequence model)
- Geobacillus sp. (strain WCH70): queC, 7-cyano-7-deazaguanine synthase (C5D7Y2; physiological direction left-to-right; by sequence model)
- Geobacillus thermodenitrificans (strain NG80-2): queC, 7-cyano-7-deazaguanine synthase (A4ILN7; physiological direction left-to-right; by sequence model)
- Geobacter metallireducens (strain ATCC 53774 / DSM 7210 / GS-15): queC, 7-cyano-7-deazaguanine synthase (Q39R35; physiological direction left-to-right; by sequence model)
- Geobacter sp. (strain M21): queC, 7-cyano-7-deazaguanine synthase (C6E7E7; physiological direction left-to-right; by sequence model)
- Geobacter sulfurreducens (strain ATCC 51573 / DSM 12127 / PCA): queC, 7-cyano-7-deazaguanine synthase (Q74FW9; physiological direction left-to-right; by sequence model)
- Geotalea daltonii (strain DSM 22248 / JCM 15807 / FRC-32) (Geobacter daltonii): queC, 7-cyano-7-deazaguanine synthase (B9M0M7; physiological direction left-to-right; by sequence model)
- Geotalea uraniireducens (strain Rf4) (Geobacter uraniireducens): queC, 7-cyano-7-deazaguanine synthase (A5G8S2; physiological direction left-to-right; by sequence model)
- Gillisella ampelina (strain ATCC BAA-846 / DSM 112012 / S4) (Agrobacterium vitis): queC, 7-cyano-7-deazaguanine synthase (B9JS46; physiological direction left-to-right; by sequence model)
- Glaesserella parasuis serovar 5 (strain SH0165) (Haemophilus parasuis): queC, 7-cyano-7-deazaguanine synthase (B8F6L5; physiological direction left-to-right; by sequence model)
- Gloeobacter violaceus (strain ATCC 29082 / PCC 7421): queC, 7-cyano-7-deazaguanine synthase (Q7NCE2; physiological direction left-to-right; by sequence model)
- Gloeothece citriformis (strain PCC 7424) (Cyanothece sp. (strain PCC 7424)): queC, 7-cyano-7-deazaguanine synthase (B7K7J4; physiological direction left-to-right; by sequence model)
- Gluconacetobacter diazotrophicus (strain ATCC 49037 / DSM 5601 / CCUG 37298 / CIP 103539 / LMG 7603 / PAl5): queC, 7-cyano-7-deazaguanine synthase (A9HRF6; physiological direction left-to-right; by sequence model)
- Gluconobacter oxydans (strain 621H) (Gluconobacter suboxydans): queC, 7-cyano-7-deazaguanine synthase (Q5FQR2; physiological direction left-to-right; by sequence model)
- Granulibacter bethesdensis (strain ATCC BAA-1260 / CGDNIH1): queC, 7-cyano-7-deazaguanine synthase (Q0BQ87; physiological direction left-to-right; by sequence model)
- Haemophilus ducreyi (strain 35000HP / ATCC 700724): queC, 7-cyano-7-deazaguanine synthase (Q7VNH6; physiological direction left-to-right; by sequence model)
- Haemophilus influenzae (strain 86-028NP): queC, 7-cyano-7-deazaguanine synthase (Q4QLA8; physiological direction left-to-right; by sequence model)
- Haemophilus influenzae (strain ATCC 51907 / DSM 11121 / KW20 / Rd): queC, 7-cyano-7-deazaguanine synthase (P44124; physiological direction left-to-right; by sequence model)
- Haemophilus influenzae (strain PittEE): queC, 7-cyano-7-deazaguanine synthase (A5UCR9; physiological direction left-to-right; by sequence model)
- Hahella chejuensis (strain KCTC 2396): queC, 7-cyano-7-deazaguanine synthase (Q2S7U9; physiological direction left-to-right; by sequence model)
- Halalkalibacterium halodurans (strain ATCC BAA-125 / DSM 18197 / FERM 7344 / JCM 9153 / C-125) (Bacillus halodurans): queC, 7-cyano-7-deazaguanine synthase (Q9KAP3; physiological direction left-to-right; by sequence model)
- Haloarcula marismortui (strain ATCC 43049 / DSM 3752 / JCM 8966 / VKM B-1809) (Halobacterium marismortui): queC, 7-cyano-7-deazaguanine synthase (Q5V0E6; physiological direction left-to-right; by sequence model)
- Halobacterium salinarum (strain ATCC 29341 / DSM 671 / R1): queC, 7-cyano-7-deazaguanine synthase (B0R9W5; physiological direction left-to-right; by sequence model)
- Halobacterium salinarum (strain ATCC 700922 / JCM 11081 / NRC-1) (Halobacterium halobium): queC, 7-cyano-7-deazaguanine synthase (Q9HHN8; physiological direction left-to-right; by sequence model)
- Halorhodospira halophila (strain DSM 244 / SL1) (Ectothiorhodospira halophila (strain DSM 244 / SL1)): queC, 7-cyano-7-deazaguanine synthase (A1WY18; physiological direction left-to-right; by sequence model)
- Helicobacter acinonychis (strain Sheeba): queC, 7-cyano-7-deazaguanine synthase (Q17XR6; physiological direction left-to-right; by sequence model)
- Helicobacter pylori (strain ATCC 700392 / 26695) (Campylobacter pylori): queC, 7-cyano-7-deazaguanine synthase (O25356; physiological direction left-to-right; by sequence model)
- Helicobacter pylori (strain DSM 105292 / G27): queC, 7-cyano-7-deazaguanine synthase (B5Z711; physiological direction left-to-right; by sequence model)
- Helicobacter pylori (strain HPAG1): queC, 7-cyano-7-deazaguanine synthase (Q1CTN3; physiological direction left-to-right; by sequence model)
- Helicobacter pylori (strain J99 / ATCC 700824) (Campylobacter pylori J99): queC, 7-cyano-7-deazaguanine synthase (Q9ZLJ7; physiological direction left-to-right; by sequence model)
- Helicobacter pylori (strain P12): queC, 7-cyano-7-deazaguanine synthase (B6JLM6; physiological direction left-to-right; by sequence model)
- Helicobacter pylori (strain Shi470): queC, 7-cyano-7-deazaguanine synthase (B2UTI7; physiological direction left-to-right; by sequence model)
- Herminiimonas arsenicoxydans: queC, 7-cyano-7-deazaguanine synthase (A4G964; physiological direction left-to-right; by sequence model)
- Hydrogenovibrio crunogenus (strain DSM 25203 / XCL-2) (Thiomicrospira crunogena): queC, 7-cyano-7-deazaguanine synthase (Q31H76; physiological direction left-to-right; by sequence model)
- Hyphomonas neptunium (strain ATCC 15444): queC, 7-cyano-7-deazaguanine synthase (Q0C4T2; physiological direction left-to-right; by sequence model)
- Idiomarina loihiensis (strain ATCC BAA-735 / DSM 15497 / L2-TR): queC, 7-cyano-7-deazaguanine synthase (Q5QUZ6; physiological direction left-to-right; by sequence model)
- Janthinobacterium sp. (strain Marseille) (Minibacterium massiliensis): queC, 7-cyano-7-deazaguanine synthase (A6T2X9; physiological direction left-to-right; by sequence model)
- Kineococcus radiotolerans (strain ATCC BAA-149 / DSM 14245 / SRS30216): queC, 7-cyano-7-deazaguanine synthase (A6WGA4; physiological direction left-to-right; by sequence model)
- Klebsiella pneumoniae subsp. pneumoniae (strain ATCC 700721 / MGH 78578): queC, 7-cyano-7-deazaguanine synthase (A6T5I7; physiological direction left-to-right; by sequence model)
- Klebsiella variicola (strain 342) (Klebsiella pneumoniae): queC, 7-cyano-7-deazaguanine synthase (B5Y0T5; physiological direction left-to-right; by sequence model)
- Koribacter versatilis (strain Ellin345): queC, 7-cyano-7-deazaguanine synthase (Q1IHK6; physiological direction left-to-right; by sequence model)
- Laribacter hongkongensis (strain HLHK9): queC, 7-cyano-7-deazaguanine synthase (C1D6L0; physiological direction left-to-right; by sequence model)
- Lawsonia intracellularis (strain PHE/MN1-00): queC, 7-cyano-7-deazaguanine synthase (Q1MQ73; physiological direction left-to-right; by sequence model)
- Legionella pneumophila (strain Corby): queC, 7-cyano-7-deazaguanine synthase (A5II59; physiological direction left-to-right; by sequence model)
- Legionella pneumophila (strain Lens): queC, 7-cyano-7-deazaguanine synthase (Q5WSS7; physiological direction left-to-right; by sequence model)
- Legionella pneumophila (strain Paris): queC, 7-cyano-7-deazaguanine synthase (Q5X101; physiological direction left-to-right; by sequence model)
- Legionella pneumophila subsp. pneumophila (strain Philadelphia 1 / ATCC 33152 / DSM 7513): queC, 7-cyano-7-deazaguanine synthase (Q5ZRJ5; physiological direction left-to-right; by sequence model)
- Leptospira biflexa serovar Patoc (strain Patoc 1 / ATCC 23582 / Paris): queC, 7-cyano-7-deazaguanine synthase (B0SK77; physiological direction left-to-right; by sequence model)
- Leptospira biflexa serovar Patoc (strain Patoc 1 / Ames): queC, 7-cyano-7-deazaguanine synthase (B0S9S9; physiological direction left-to-right; by sequence model)
- Leptospira borgpetersenii serovar Hardjo-bovis (strain JB197): queC, 7-cyano-7-deazaguanine synthase (Q04PP1; physiological direction left-to-right; by sequence model)
- Leptospira borgpetersenii serovar Hardjo-bovis (strain L550): queC, 7-cyano-7-deazaguanine synthase (Q055M9; physiological direction left-to-right; by sequence model)
- Leptospira interrogans serogroup Icterohaemorrhagiae serovar Lai (strain 56601): queC, 7-cyano-7-deazaguanine synthase (Q8F964; physiological direction left-to-right; by sequence model)
- Leptospira interrogans serogroup Icterohaemorrhagiae serovar copenhageni (strain Fiocruz L1-130): queC, 7-cyano-7-deazaguanine synthase (Q72VK9; physiological direction left-to-right; by sequence model)
- Leptothrix cholodnii (strain ATCC 51168 / LMG 8142 / SP-6) (Leptothrix discophora (strain SP-6)): queC, 7-cyano-7-deazaguanine synthase (B1Y8J4; physiological direction left-to-right; by sequence model)
- Lysinibacillus sphaericus (strain C3-41): queC, 7-cyano-7-deazaguanine synthase (B1HPF6; physiological direction left-to-right; by sequence model)
- Magnetococcus marinus (strain ATCC BAA-1437 / JCM 17883 / MC-1): queC, 7-cyano-7-deazaguanine synthase (A0L4R8; physiological direction left-to-right; by sequence model)
- Mannheimia succiniciproducens (strain KCTC 0769BP / MBEL55E): queC, 7-cyano-7-deazaguanine synthase (Q65RE8; physiological direction left-to-right; by sequence model)
- Maricaulis maris (strain MCS10) (Caulobacter maris): queC, 7-cyano-7-deazaguanine synthase (Q0ARS7; physiological direction left-to-right; by sequence model)
- Marinobacter nauticus (strain ATCC 700491 / DSM 11845 / VT8) (Marinobacter aquaeolei): queC, 7-cyano-7-deazaguanine synthase (A1TWU4; physiological direction left-to-right; by sequence model)
- Marinomonas sp. (strain MWYL1): queC, 7-cyano-7-deazaguanine synthase (A6VX48; physiological direction left-to-right; by sequence model)
- Mesorhizobium japonicum (strain LMG 29417 / CECT 9101 / MAFF 303099) (Mesorhizobium loti (strain MAFF 303099)): queC2, 7-cyano-7-deazaguanine synthase 2 (Q98AM3; physiological direction left-to-right; by sequence model); queC1, 7-cyano-7-deazaguanine synthase 1 (Q98AZ0; physiological direction left-to-right; by sequence model)
- Methanobrevibacter smithii (strain ATCC 35061 / DSM 861 / OCM 144 / PS): queC, 7-cyano-7-deazaguanine synthase (A5ULR3; physiological direction left-to-right; by sequence model)
- Methanocaldococcus jannaschii (strain ATCC 43067 / DSM 2661 / JAL-1 / JCM 10045 / NBRC 100440) (Methanococcus jannaschii): queC, 7-cyano-7-deazaguanine synthase (Q58742; physiological direction left-to-right; by sequence model)
- Methanococcoides burtonii (strain DSM 6242 / NBRC 107633 / OCM 468 / ACE-M): queC, 7-cyano-7-deazaguanine synthase (Q12WI3; physiological direction left-to-right; by sequence model)
- Methanococcus aeolicus (strain ATCC BAA-1280 / DSM 17508 / OCM 812 / Nankai-3): queC, 7-cyano-7-deazaguanine synthase (A6UV33; physiological direction left-to-right; by sequence model)
- Methanococcus maripaludis (strain C5 / ATCC BAA-1333): queC, 7-cyano-7-deazaguanine synthase (A4FZY3; physiological direction left-to-right; by sequence model)
- Methanococcus maripaludis (strain C6 / ATCC BAA-1332): queC, 7-cyano-7-deazaguanine synthase (A9A873; physiological direction left-to-right; by sequence model)
- Methanococcus maripaludis (strain C7 / ATCC BAA-1331): queC, 7-cyano-7-deazaguanine synthase (A6VIL3; physiological direction left-to-right; by sequence model)
- Methanococcus maripaludis (strain DSM 14266 / JCM 13030 / NBRC 101832 / S2 / LL): queC, 7-cyano-7-deazaguanine synthase (Q6M0P3; physiological direction left-to-right; by sequence model)
- Methanococcus vannielii (strain ATCC 35089 / DSM 1224 / JCM 13029 / OCM 148 / SB): queC, 7-cyano-7-deazaguanine synthase (A6URL5; physiological direction left-to-right; by sequence model)
- Methanocorpusculum labreanum (strain ATCC 43576 / DSM 4855 / Z): queC, 7-cyano-7-deazaguanine synthase (A2STX4; physiological direction left-to-right; by sequence model)
- Methanoculleus marisnigri (strain ATCC 35101 / DSM 1498 / JR1): queC, 7-cyano-7-deazaguanine synthase (A3CXN3; physiological direction left-to-right; by sequence model)
- Methanopyrus kandleri (strain AV19 / DSM 6324 / JCM 9639 / NBRC 100938): queC, 7-cyano-7-deazaguanine synthase (Q8TWG9; physiological direction left-to-right; by sequence model)
- Methanoregula boonei (strain DSM 21154 / JCM 14090 / 6A8): queC, 7-cyano-7-deazaguanine synthase (A7I7A4; physiological direction left-to-right; by sequence model)
- Methanosarcina acetivorans (strain ATCC 35395 / DSM 2834 / JCM 12185 / C2A): queC, 7-cyano-7-deazaguanine synthase (Q8TIF3; physiological direction left-to-right; by sequence model)
- Methanosarcina barkeri (strain Fusaro / DSM 804): queC, 7-cyano-7-deazaguanine synthase (Q46G70; physiological direction left-to-right; by sequence model)
- Methanosarcina mazei (strain ATCC BAA-159 / DSM 3647 / Goe1 / Go1 / JCM 11833 / OCM 88) (Methanosarcina frisia): queC, 7-cyano-7-deazaguanine synthase (Q8PYU8; physiological direction left-to-right; by sequence model)
- Methanosphaera stadtmanae (strain ATCC 43021 / DSM 3091 / JCM 11832 / MCB-3): queC, 7-cyano-7-deazaguanine synthase (Q2NF51; physiological direction left-to-right; by sequence model)
- Methanosphaerula palustris (strain ATCC BAA-1556 / DSM 19958 / E1-9c): queC, 7-cyano-7-deazaguanine synthase (B8GJL3; physiological direction left-to-right; by sequence model)
- Methanospirillum hungatei JF-1 (strain ATCC 27890 / DSM 864 / NBRC 100397 / JF-1): queC, 7-cyano-7-deazaguanine synthase (Q2FS65; physiological direction left-to-right; by sequence model)
- Methanothermobacter thermautotrophicus (strain ATCC 29096 / DSM 1053 / JCM 10044 / NBRC 100330 / Delta H) (Methanobacterium thermoautotrophicum): queC, 7-cyano-7-deazaguanine synthase (O27180; physiological direction left-to-right; by sequence model)
- Methanothrix thermoacetophila (strain DSM 6194 / JCM 14653 / NBRC 101360 / PT) (Methanosaeta thermophila): queC, 7-cyano-7-deazaguanine synthase (A0B6A6; physiological direction left-to-right; by sequence model)
- Methylibium petroleiphilum (strain ATCC BAA-1232 / LMG 22953 / PM1): queC, 7-cyano-7-deazaguanine synthase (A2SCE3; physiological direction left-to-right; by sequence model)
- Methylobacillus flagellatus (strain ATCC 51484 / DSM 6875 / VKM B-1610 / KT): queC, 7-cyano-7-deazaguanine synthase (Q1GYT5; physiological direction left-to-right; by sequence model)
- Methylococcus capsulatus (strain ATCC 33009 / NCIMB 11132 / Bath): queC, 7-cyano-7-deazaguanine synthase (Q609K0; physiological direction left-to-right; by sequence model)
- Methylorubrum extorquens (strain CM4 / NCIMB 13688) (Methylobacterium extorquens): queC, 7-cyano-7-deazaguanine synthase (B7KR63; physiological direction left-to-right; by sequence model)
- Methylorubrum extorquens (strain PA1) (Methylobacterium extorquens): queC, 7-cyano-7-deazaguanine synthase (A9W222; physiological direction left-to-right; by sequence model)
- Microcystis aeruginosa (strain NIES-843 / IAM M-2473): queC, 7-cyano-7-deazaguanine synthase (B0JIA6; physiological direction left-to-right; by sequence model)
- Myxococcus xanthus (strain DK1622): queC, 7-cyano-7-deazaguanine synthase (Q1CYI2; physiological direction left-to-right; by sequence model)
- Nautilia profundicola (strain ATCC BAA-1463 / DSM 18972 / AmH): queC, 7-cyano-7-deazaguanine synthase (B9L986; physiological direction left-to-right; by sequence model)
- Neisseria gonorrhoeae (strain ATCC 700825 / FA 1090): queC, 7-cyano-7-deazaguanine synthase (Q5FA99; physiological direction left-to-right; by sequence model)
- Neisseria gonorrhoeae (strain NCCP11945): queC, 7-cyano-7-deazaguanine synthase (B4RQ61; physiological direction left-to-right; by sequence model)
- Neisseria meningitidis serogroup A / serotype 4A (strain DSM 15465 / Z2491): queC, 7-cyano-7-deazaguanine synthase (Q9JVT8; physiological direction left-to-right; by sequence model)
- Neisseria meningitidis serogroup B (strain ATCC BAA-335 / MC58): queC, 7-cyano-7-deazaguanine synthase (Q9K0Q9; physiological direction left-to-right; by sequence model)
- Neisseria meningitidis serogroup C (strain 053442): queC, 7-cyano-7-deazaguanine synthase (A9M1Y9; physiological direction left-to-right; by sequence model)
- Neisseria meningitidis serogroup C / serotype 2a (strain ATCC 700532 / DSM 15464 / FAM18): queC, 7-cyano-7-deazaguanine synthase (A1KSD4; physiological direction left-to-right; by sequence model)
- Nitratidesulfovibrio vulgaris (strain ATCC 29579 / DSM 644 / CCUG 34227 / NCIMB 8303 / VKM B-1760 / Hildenborough) (Desulfovibrio vulgaris): queC, 7-cyano-7-deazaguanine synthase (Q728E4; physiological direction left-to-right; by sequence model)
- Nitratidesulfovibrio vulgaris (strain DP4) (Desulfovibrio vulgaris): queC, 7-cyano-7-deazaguanine synthase (A1VB03; physiological direction left-to-right; by sequence model)
- Nitratiruptor sp. (strain SB155-2): queC, 7-cyano-7-deazaguanine synthase (A6Q342; physiological direction left-to-right; by sequence model)
- Nitrobacter hamburgensis (strain DSM 10229 / NCIMB 13809 / X14): queC, 7-cyano-7-deazaguanine synthase (Q1QM87; physiological direction left-to-right; by sequence model)
- Nitrobacter winogradskyi (strain ATCC 25391 / DSM 10237 / CIP 104748 / NCIMB 11846 / Nb-255): queC, 7-cyano-7-deazaguanine synthase (Q3SSM7; physiological direction left-to-right; by sequence model)
- Nitrosococcus oceani (strain ATCC 19707 / BCRC 17464 / JCM 30415 / NCIMB 11848 / C-107): queC, 7-cyano-7-deazaguanine synthase (Q3JER4; physiological direction left-to-right; by sequence model)
- Nitrosomonas europaea (strain ATCC 19718 / CIP 103999 / KCTC 2705 / NBRC 14298): queC, 7-cyano-7-deazaguanine synthase (Q82XN5; physiological direction left-to-right; by sequence model)
- Nitrosomonas eutropha (strain DSM 101675 / C91 / Nm57): queC, 7-cyano-7-deazaguanine synthase (Q0AJ94; physiological direction left-to-right; by sequence model)
- Nitrosospira multiformis (strain ATCC 25196 / NCIMB 11849 / C 71): queC, 7-cyano-7-deazaguanine synthase (Q2Y5H4; physiological direction left-to-right; by sequence model)
- Nostoc punctiforme (strain ATCC 29133 / PCC 73102): queC, 7-cyano-7-deazaguanine synthase (B2IUR7; physiological direction left-to-right; by sequence model)
- Nostoc sp. (strain PCC 7120 / SAG 25.82 / UTEX 2576): queC, 7-cyano-7-deazaguanine synthase (Q8YM45; physiological direction left-to-right; by sequence model)
- Novosphingobium aromaticivorans (strain ATCC 700278 / DSM 12444 / CCUG 56034 / CIP 105152 / NBRC 16084 / F199): queC, 7-cyano-7-deazaguanine synthase (Q2G3K1; physiological direction left-to-right; by sequence model)
- Oceanobacillus iheyensis (strain DSM 14371 / CIP 107618 / JCM 11309 / KCTC 3954 / HTE831): queC, 7-cyano-7-deazaguanine synthase (Q8ETE9; physiological direction left-to-right; by sequence model)
- Parabacteroides distasonis (strain ATCC 8503 / DSM 20701 / CIP 104284 / JCM 5825 / NCTC 11152): queC, 7-cyano-7-deazaguanine synthase (A6LIS9; physiological direction left-to-right; by sequence model)
- Paraburkholderia phymatum (strain DSM 17167 / CIP 108236 / LMG 21445 / STM815) (Burkholderia phymatum): queC, 7-cyano-7-deazaguanine synthase (B2JJV1; physiological direction left-to-right; by sequence model)
- Paraburkholderia phytofirmans (strain DSM 17436 / LMG 22146 / PsJN) (Burkholderia phytofirmans): queC, 7-cyano-7-deazaguanine synthase (B2T1L3; physiological direction left-to-right; by sequence model)
- Paraburkholderia xenovorans (strain LB400): queC, 7-cyano-7-deazaguanine synthase (Q146Z6; physiological direction left-to-right; by sequence model)
- Paracidovorax citrulli (strain AAC00-1) (Acidovorax citrulli): queC, 7-cyano-7-deazaguanine synthase (A1TIG3; physiological direction left-to-right; by sequence model)
- Paracoccus denitrificans (strain Pd 1222): queC, 7-cyano-7-deazaguanine synthase (A1B9Q5; physiological direction left-to-right; by sequence model)
- Paramagnetospirillum magneticum (strain ATCC 700264 / AMB-1) (Magnetospirillum magneticum): queC, 7-cyano-7-deazaguanine synthase (Q2W000; physiological direction left-to-right; by sequence model)
- Parasynechococcus marenigrum (strain WH8102): queC, 7-cyano-7-deazaguanine synthase (Q7U3K1; physiological direction left-to-right; by sequence model)
- Parvibaculum lavamentivorans (strain DS-1 / DSM 13023 / NCIMB 13966): queC, 7-cyano-7-deazaguanine synthase (A7HXX1; physiological direction left-to-right; by sequence model)
- Pasteurella multocida (strain Pm70): queC, 7-cyano-7-deazaguanine synthase (Q9CP69; physiological direction left-to-right; by sequence model)
- Pectobacterium atrosepticum (strain SCRI 1043 / ATCC BAA-672) (Erwinia carotovora subsp. atroseptica): queC, 7-cyano-7-deazaguanine synthase (Q6D820; physiological direction left-to-right; by sequence model)
- Pectobacterium carotovorum subsp. carotovorum (strain PC1): queC, 7-cyano-7-deazaguanine synthase (C6DB62; physiological direction left-to-right; by sequence model)
- Pelobacter propionicus (strain DSM 2379 / NBRC 103807 / OttBd1): queC, 7-cyano-7-deazaguanine synthase (A1ANI8; physiological direction left-to-right; by sequence model)
- Pelotomaculum thermopropionicum (strain DSM 13744 / JCM 10971 / SI): queC, 7-cyano-7-deazaguanine synthase (A5D2E1; physiological direction left-to-right; by sequence model)
- Persephonella marina (strain DSM 14350 / EX-H1): queC, 7-cyano-7-deazaguanine synthase (C0QST3; physiological direction left-to-right; by sequence model)
- Phocaeicola vulgatus (strain ATCC 8482 / DSM 1447 / JCM 5826 / CCUG 4940 / NBRC 14291 / NCTC 11154) (Bacteroides vulgatus): queC, 7-cyano-7-deazaguanine synthase (A6L2J2; physiological direction left-to-right; by sequence model)
- Photobacterium profundum (strain SS9): queC, 7-cyano-7-deazaguanine synthase (Q6LTJ7; physiological direction left-to-right; by sequence model)
- Photorhabdus laumondii subsp. laumondii (strain DSM 15139 / CIP 105565 / TT01) (Photorhabdus luminescens subsp. laumondii): queC, 7-cyano-7-deazaguanine synthase (Q7N0M0; physiological direction left-to-right; by sequence model)
- Picrophilus torridus (strain ATCC 700027 / DSM 9790 / JCM 10055 / NBRC 100828 / KAW 2/3): queC, 7-cyano-7-deazaguanine synthase (Q6KZF9; physiological direction left-to-right; by sequence model)
- Polaromonas naphthalenivorans (strain CJ2): queC, 7-cyano-7-deazaguanine synthase (A1VJX7; physiological direction left-to-right; by sequence model)
- Polaromonas sp. (strain JS666 / ATCC BAA-500): queC, 7-cyano-7-deazaguanine synthase (Q12FK2; physiological direction left-to-right; by sequence model)
- Polynucleobacter asymbioticus (strain DSM 18221 / CIP 109841 / QLW-P1DMWA-1) (Polynucleobacter necessarius subsp. asymbioticus): queC, 7-cyano-7-deazaguanine synthase (A4SVH9; physiological direction left-to-right; by sequence model)
- Porphyromonas gingivalis (strain ATCC 33277 / DSM 20709 / CIP 103683 / JCM 12257 / NCTC 11834 / 2561): queC, 7-cyano-7-deazaguanine synthase (B2RJS2; physiological direction left-to-right; by sequence model)
- Porphyromonas gingivalis (strain ATCC BAA-308 / W83): queC, 7-cyano-7-deazaguanine synthase (Q7MV08; physiological direction left-to-right; by sequence model)
- Prochlorococcus marinus (strain AS9601): queC, 7-cyano-7-deazaguanine synthase (A2BTS3; physiological direction left-to-right; by sequence model)
- Prochlorococcus marinus (strain MIT 9215): queC, 7-cyano-7-deazaguanine synthase (A8G7J6; physiological direction left-to-right; by sequence model)
- Prochlorococcus marinus (strain MIT 9301): queC, 7-cyano-7-deazaguanine synthase (A3PFI0; physiological direction left-to-right; by sequence model)
- Prochlorococcus marinus (strain MIT 9303): queC, 7-cyano-7-deazaguanine synthase (A2CDY7; physiological direction left-to-right; by sequence model)
- Prochlorococcus marinus (strain MIT 9312): queC, 7-cyano-7-deazaguanine synthase (Q317V0; physiological direction left-to-right; by sequence model)
- Prochlorococcus marinus (strain MIT 9313): queC, 7-cyano-7-deazaguanine synthase (Q7V3W6; physiological direction left-to-right; by sequence model)
- Prochlorococcus marinus (strain MIT 9515): queC, 7-cyano-7-deazaguanine synthase (A2BZ78; physiological direction left-to-right; by sequence model)
- Prochlorococcus marinus (strain NATL1A): queC, 7-cyano-7-deazaguanine synthase (A2C5G1; physiological direction left-to-right; by sequence model)
- Prochlorococcus marinus (strain NATL2A): queC, 7-cyano-7-deazaguanine synthase (Q46I95; physiological direction left-to-right; by sequence model)
- Prochlorococcus marinus (strain SARG / CCMP1375 / SS120): queC, 7-cyano-7-deazaguanine synthase (Q7V9H8; physiological direction left-to-right; by sequence model)
- Prochlorococcus marinus subsp. pastoris (strain CCMP1986 / NIES-2087 / MED4): queC, 7-cyano-7-deazaguanine synthase (Q7UZH5; physiological direction left-to-right; by sequence model)
- Prosthecochloris aestuarii (strain DSM 271 / SK 413): queC, 7-cyano-7-deazaguanine synthase (B4S6H3; physiological direction left-to-right; by sequence model)
- Proteus mirabilis (strain HI4320): queC, 7-cyano-7-deazaguanine synthase (B4EU60; physiological direction left-to-right; by sequence model)
- Pseudoalteromonas atlantica (strain T6c / ATCC BAA-1087): queC, 7-cyano-7-deazaguanine synthase (Q15RL9; physiological direction left-to-right; by sequence model)
- Pseudoalteromonas translucida (strain TAC 125): queC, 7-cyano-7-deazaguanine synthase (Q3IKE8; physiological direction left-to-right; by sequence model)
- Pseudomonas aeruginosa (strain ATCC 15692 / DSM 22644 / CIP 104116 / JCM 14847 / LMG 12228 / 1C / PRS 101 / PAO1): queC, 7-cyano-7-deazaguanine synthase (Q9I4Z2; physiological direction left-to-right; by sequence model)
- Pseudomonas aeruginosa (strain LESB58): queC, 7-cyano-7-deazaguanine synthase (B7UXV6; physiological direction left-to-right; by sequence model)
- Pseudomonas aeruginosa (strain UCBPP-PA14): queC, 7-cyano-7-deazaguanine synthase (Q02ID8; physiological direction left-to-right; by sequence model)
- Pseudomonas entomophila (strain DSM 28517 / CCUG 61470 / CECT 7985 / L48): queC, 7-cyano-7-deazaguanine synthase (Q1I6F8; physiological direction left-to-right; by sequence model)
- Pseudomonas fluorescens (strain ATCC BAA-477 / NRRL B-23932 / Pf-5): queC2, 7-cyano-7-deazaguanine synthase 2 (Q4K6M3; physiological direction left-to-right; by sequence model); queC1, 7-cyano-7-deazaguanine synthase 1 (Q4K7E8; physiological direction left-to-right; by sequence model)
- Pseudomonas fluorescens (strain Pf0-1): queC, 7-cyano-7-deazaguanine synthase (Q3K7W9; physiological direction left-to-right; by sequence model)
- Pseudomonas fluorescens (strain SBW25): queC, 7-cyano-7-deazaguanine synthase (C3JYR8; physiological direction left-to-right; by sequence model)
- Pseudomonas paraeruginosa (strain DSM 24068 / PA7) (Pseudomonas aeruginosa (strain PA7)): queC, 7-cyano-7-deazaguanine synthase (A6V9Z6; physiological direction left-to-right; by sequence model)

These participants make up RHEA:85183: 7-amido-7-carbaguanine + ATP = 7-iminomethyladenylyl-7-carbaguanine + diphosphate
Cross-references: MetaCyc RXN-25373
Comment: RHEA:85183 part of RHEA:27982 (part 2 of 3)
